Exosomes secreted from cardiomyocytes suppress the sensitivity of tumor ferroptosis in ischemic heart failure
Exosomes secreted from cardiomyocytes suppress the sensitivity of tumor ferroptosis in ischemic heart failure. Ye Yuan, et al. Signal Transduct Target Ther. 2023;8:121. PMC10040407, F8

Schematic illustration on the proposed signaling pathway leading to desensitization of tumor cells to ferroptotic death in the setting of post-MI heart failure

Candidate Homo sapiens genes, from OCR of the figure and alias matching: ACSL4, TH, GPX4
